# N-BAR domain containing
Organism: Homo sapiens
Source: HGNC, mainclass

Members (12):
AMPH, ARHGAP17, ARHGAP44, BIN1, BIN2, BIN3, SH3BP1, SH3GL1, SH3GL2, SH3GL3, SH3GLB1, SH3GLB2